Reaction: S-adenosylmethioninamine:cadaverine 3-aminopropyltransferase
KEGG reaction R08359

[Equation]
S-Adenosylmethioninamine + Cadaverine <=> 5'-Methylthioadenosine + Aminopropylcadaverine

[Compounds]
* 5'-Methylthioadenosine (C00170, C11H15N5O3S)
* S-Adenosylmethioninamine (C01137, C14H23N6O3S)
* Cadaverine (C01672, C5H14N2)
* Aminopropylcadaverine (C16565, C8H21N3)

[Substrate-product pairs]
* 5'-Methylthioadenosine / S-Adenosylmethioninamine (RC00021)
* Cadaverine / Aminopropylcadaverine (RC00053)

[Pathways]
* Glutathione metabolism (map00480)

[Enzymes]
* spermidine synthase (EC 2.5.1.16)

[Orthologs]
* spermidine synthase (speE, SRM, K00797): human SRM; budding yeast SPE3; Arabidopsis SPDS1, SPDS2, SPDS3; E. coli speE
* spermidine synthase / saccharopine dehydrogenase (NADP+, L-glutamate-forming) (SPE3-LYS9, K24034)

[Cross-references]
* RHEA: 33390
